Organism: Homo sapiens

Regulation collected from pathway and interaction resources:
- ATM (Serine-protein kinase ATM) acts on [this gene product] [SPIKE; PMID 17525332]
- ATR (Serine/threonine-protein kinase ATR) acts on [this gene product] [SPIKE; PMID 18077418]
- Signalling regulators without a cited paper, each activates [this gene product]: CCNT1, CCNT2, CDK9, ERCC2, ERCC3, GTF2H1, GTF2H3, GTF2H4 [Wang]
- AR (Androgen receptor) regulates transcription of [this gene product] [HTRIdb; PMID 20610535]
- FOXP3 (Forkhead box protein P3) regulates transcription of [this gene product] [HTRIdb; PMID 20554955]
- Binding partners, no direction known: AR [CancerCellMap, Cui2007, HPRD, NetPath, SPIKE, Wang; PMID 9238003, 16713569]; ARNT [HPRD, SPIKE; PMID 8794892]; ATF4 [HPRD, SPIKE; PMID 9295363, 16189514]; CREB1 [HPRD, SPIKE; PMID 8628277, 16189514]; FOS [HPRD, SPIKE; PMID 8628277, 16189514]; GTF2B [HINT, HPRD, SPIKE; PMID 16878124, 27193682, 31110295, 33707221, 33795473, 33902107, 33958484, 36201575, 36424526, 37148879, 38127763, 38604172, 8662660]; GTF2E1 [HINT, HPRD; PMID 11113176, 25492609, 33707221, 38604172, 7926747]; GTF2E2 [HINT, HPRD; PMID 11113176, 27193682, 31110295, 33707221, 33795473, 33902107, 33958484, 36201575, 37148879, 38127763, 38604172, 9677423]; [this gene product] [HINT, HPRD; PMID 10523626, 11183778]; HES1 [Cui2007, Wang]; HES6 [Cui2007, Wang]; HTATSF1 [HPRD, SPIKE; PMID 10454543, 16189514]; MSX2 [HPRD, SPIKE; PMID 9265625, 16189514]; POLR2A [BioGRID, Wang; PMID 3860504]; POLR2B [HINT, Wang; PMID 27193682, 31110295, 33707221, 35271311]; SMAD7 [Cui2007, Wang]; TBP [HINT, HPRD, SPIKE; PMID 27193682, 31110295, 33707221, 33795473, 33902107, 33958484, 36201575, 36424526, 37148879, 38127763, 38604172, 8577725, 16713569]; URI1 [HINT, HPRD, IntAct; PMID 12737519, 20195357]

Intercellular roles and location: intracellular
NetPath pathways: Androgen receptor (AR)

Target: GTF2F2
Identifier: P13984
Protein name: General transcription factor IIF subunit 2